Reaction catalysed:
- 2 glutathione amide + NAD(+) = glutathione amide disulfide + NADH + H(+)
Rhea reactions: 2 glutathione amide + NAD(+) = glutathione amide disulfide + NADH + H(+) (RHEA:27433)
Cofactors recorded on its proteins: FAD (1)

Swiss-Prot proteins (1 in 1 organisms):
- Marichromatium gracile (Chromatium gracile): garB (D0VWY5)

This is EC 1.8.1.16, glutathione amide reductase.
Other names: GAR
Class: Oxidoreductases (EC 1.-.-.-) > Acting on a sulfur group of donors (EC 1.8.-.-) > With NAD(+) or NADP(+) as acceptor (EC 1.8.1.-)
Comments:
- The enzyme restores glutathione amide disulfide, which is produced during the reduction of peroxide by EC 1.11.1.17 back to glutathione amide (it catalyzes the reaction in the opposite direction to that shown).
- The enzyme belongs to the family of flavoprotein disulfide oxidoreductases, but unlike other members of the family, which are specific for NADPH, it prefers NADH.
